Organism: Escherichia fergusonii (strain ATCC 35469 / DSM 13698 / CCUG 18766 / IAM 14443 / JCM 21226 / LMG 7866 / NBRC 102419 / NCTC 12128 / CDC 0568-73)

Sub-pathway: UDP-4-deoxy-4-formamido-beta-L-arabinose from UDP-alpha-D-glucuronate
Step 1 of 3: Bifunctional polymyxin resistance protein ArnA, gene arnA (EFER_0914), UniProt B7LM76, EC 2.1.2.13, 1.1.1.305
  UDP-alpha-D-glucuronate + NAD(+) = UDP-beta-L-threo-pentopyranos-4-ulose + CO2 + NADH [RHEA:24702]
  UDP-4-amino-4-deoxy-beta-L-arabinose + (6R)-10-formyltetrahydrofolate = UDP-4-deoxy-4-formamido-beta-L-arabinose + (6S)-5,6,7,8-tetrahydrofolate + H(+) [RHEA:24706]
  Evidence for the pathway: by sequence model
Step 2 of 3: UDP-4-amino-4-deoxy-L-arabinose--oxoglutarate aminotransferase, gene arnB (EFER_0916), UniProt B7LM78, EC 2.6.1.87
  UDP-4-amino-4-deoxy-beta-L-arabinose + 2-oxoglutarate = UDP-beta-L-threo-pentopyranos-4-ulose + L-glutamate [RHEA:24710]
  Cofactors: pyridoxal 5'-phosphate
  Evidence for the pathway: by sequence model
Step 3 of 3: Bifunctional polymyxin resistance protein ArnA, gene arnA (EFER_0914), UniProt B7LM76, EC 2.1.2.13, 1.1.1.305
  UDP-alpha-D-glucuronate + NAD(+) = UDP-beta-L-threo-pentopyranos-4-ulose + CO2 + NADH [RHEA:24702]
  UDP-4-amino-4-deoxy-beta-L-arabinose + (6R)-10-formyltetrahydrofolate = UDP-4-deoxy-4-formamido-beta-L-arabinose + (6S)-5,6,7,8-tetrahydrofolate + H(+) [RHEA:24706]
  Function: Bifunctional enzyme that catalyzes the oxidative decarboxylation of UDP-glucuronic acid (UDP-GlcUA) to UDP-4-keto-arabinose (UDP-Ara4O) and the addition of a formyl group to UDP-4-amino-4-deoxy-L-arabinose (UDP-L-Ara4N) to form UDP-L-4-formamido-arabinose (UDP-L-Ara4FN). The modified arabinose is attached to lipid A and is required for resistance to polymyxin and cationic antimicrobial peptides.
  Evidence for the pathway: by sequence model

Pathway: UDP-4-deoxy-4-formamido-beta-L-arabinose biosynthesis (nucleotide-sugar biosynthesis) in Escherichia fergusonii (strain ATCC 35469 / DSM 13698 / CCUG 18766 / IAM 14443 / JCM 21226 / LMG 7866 / NBRC 102419 / NCTC 12128 / CDC 0568-73).
